Thioredoxin
Organism: Homo sapiens
Source: UniProt family, family

Members (4):
- TXN, TXN2, TXNDC17, TXNDC8